# Fructose-bisphosphate aldolase (gene ALDOB, UniProt Q5T7D5, HMDBP10663, locus 9q21.3-q22.2)

Organism: Homo sapiens
Type: enzyme
General function: Involved in fructose-bisphosphate aldolase activity
Specific function: D-fructose 1,6-bisphosphate = glycerone phosphate + D-glyceraldehyde 3-phosphate
Domains: Glycolytic (PF00274)

## Associated metabolites
Fructose 1,6-bisphosphate

## Gene Ontology
Function: aldehyde-lyase activity; fructose-bisphosphate aldolase activity; carbon-carbon lyase activity; lyase activity; catalytic activity
Process: glycolysis; glucose catabolic process; glucose metabolic process; hexose metabolic process; monosaccharide metabolic process; alcohol metabolic process; small molecule metabolic process; metabolic process